sifalimumab
Type: antibody

Targets:
1. IFN-α1/13 (antibody, binding; pEC50 8.3; human)
2. IFN-α2 (antibody, binding; pKd 10.0; human)